C8x-C8y:*-C1b:C8x+C8x-C8x+C8y; C8x-C8y:*-C1b:C8x+C8y-C8y+C8y
KEGG reaction class RC03153 (atom-type changes at the reaction centre, the different atoms and the matched atoms)

Substrate-product pairs:
- Terpendole J / 20,21-Diprenylterpendole J
- 20,21-Diprenylterpendole I / Terpendole I
- Terpendole C / 20,21-Diprenylterpendole C

Reactions:
- Terpendole J + 2 Dimethylallyl diphosphate <=> 20,21-Diprenylterpendole J + 2 Diphosphate (R10384)
- Terpendole I + 2 Dimethylallyl diphosphate <=> 20,21-Diprenylterpendole I + 2 Diphosphate (R10369)
- Terpendole C + 2 Dimethylallyl diphosphate <=> 20,21-Diprenylterpendole C + 2 Diphosphate (R10383)
